Reduction of cytosolic ribonucleoside 5'-diphosphates to deoxyribonucleoside 5'-diphosphates by ribonucleotide reductase and glutaredoxin
Signed pathway graph from Reactome. Organism: Homo sapiens.
Genes (1): GLRX

H+ activates or gives rise to (+) TPN; GSH
TPNH activates or gives rise to (+) TPN; GSH
glutathione reductase holoenzyme activates or gives rise to (+) GSH
GSH activates or gives rise to (+) GLRX; GSSG
GLRX activates or gives rise to (+) GLRX; GSSG
GSSG activates or gives rise to (+) TPN; GSH